2-deoxy-D-ribose 1-phosphate degradation in Escherichia coli O6:H1 (strain CFT073 / ATCC 700928 / UPEC)

Class: Carbohydrate degradation

Sub-pathway: D-glyceraldehyde 3-phosphate and acetaldehyde from 2-deoxy-alpha-D-ribose 1-phosphate
Step 1 of 2: Phosphopentomutase, gene deoB (c5467), UniProt P0A6K7, EC 5.4.2.7
  2-deoxy-alpha-D-ribose 1-phosphate = 2-deoxy-D-ribose 5-phosphate [RHEA:27658]
  alpha-D-ribose 1-phosphate = D-ribose 5-phosphate [RHEA:18793]
  Cofactors: Mn(2+)
  Location: Cytoplasm
  Function: Isomerase that catalyzes the conversion of deoxy-ribose 1-phosphate (dRib-1-P) and ribose 1-phosphate (Rib-1-P) to deoxy-ribose 5-phosphate (dRib-5-P) and ribose 5-phosphate (Rib-5-P), respectively.
  Evidence for the pathway: by sequence model
Step 2 of 2: Deoxyribose-phosphate aldolase, gene deoC (c5465), UniProt P0A6L1, EC 4.1.2.4
  2-deoxy-D-ribose 5-phosphate = D-glyceraldehyde 3-phosphate + acetaldehyde [RHEA:12821]
  Location: Cytoplasm
  Function: Catalyzes a reversible aldol reaction between acetaldehyde and D-glyceraldehyde 3-phosphate to generate 2-deoxy-D-ribose 5-phosphate.
  Evidence for the pathway: by sequence model
